Organism: Homo sapiens
Source: HGNC, mainclass

Members (8):
ENTPD1, ENTPD2, ENTPD3, ENTPD4, ENTPD5, ENTPD6, ENTPD7, ENTPD8

Category: Ectonucleoside triphosphate diphosphohydrolase family